dUMP catabolic process (Mouse)
Organism: Mus musculus
Type: Gene Ontology causal activity model

Steps, upstream to downstream:
1. 5'-nucleotidase activity, enabled by Nt5c [PMID 10681516, PMID 6301357]
   occurs in: cytosol [PMID 10681516]
   part of: dUMP catabolic process [PMID 10681516]
   provides input for step 3 (Upp1 deoxyuridine phosphorylase activity) [PMID 10681516]

2. 5'-nucleotidase activity, enabled by Nt5c3 [GO_REF:0000008]
   occurs in: cytosol [GO_REF:0000008]
   part of: dUMP catabolic process [GO_REF:0000008]
   provides input for step 3 (Upp1 deoxyuridine phosphorylase activity) [GO_REF:0000008]

3. deoxyuridine phosphorylase activity, enabled by Upp1 [PMID 14154460]
   occurs in: cytosol [PMID 14154460]
   part of: dUMP catabolic process [PMID 14154460]
   provides input for step 4 (Dpyd dihydropyrimidine dehydrogenase (NADP+) activity) [PMID 5472365]

4. dihydropyrimidine dehydrogenase (NADP+) activity, enabled by Dpyd [PMID 5472365]
   occurs in: cytosol [PMID 5472365]
   part of: dUMP catabolic process [PMID 5472365]
   provides input for step 5 (Dpys dihydropyrimidinase activity) [PMID 5472365]

5. dihydropyrimidinase activity, enabled by Dpys [PMID 5472365]
   occurs in: cytosol [PMID 5472365]
   part of: dUMP catabolic process [PMID 5472365]
   provides input for step 6 (Upb1 beta-ureidopropionase activity) [PMID 5472365]

6. beta-ureidopropionase activity, enabled by Upb1 [PMID 5472365]
   occurs in: cytosol [PMID 5472365]
   part of: dUMP catabolic process [PMID 5472365]
   provides input for step 7 (transporter activity) [PMID 5472365]

7. transporter activity
   provides input for step 8 (Agxt2 beta-alanine:pyruvate transaminase activity) [PMID 5472365]

8. beta-alanine:pyruvate transaminase activity, enabled by Agxt2 [PMID 27062388]
   occurs in: mitochondrion

Gene products: Agxt2, Dpyd, Dpys, Nt5c, Nt5c3, Upb1, Upp1